Reaction: Phosphatidylcholine (MNXM726694) [side 1] = Phosphatidylcholine (MNXM726694) [side 2]
Mass and charge balanced. Transport between compartments.

The same reaction in each source database:
- BiGG: Phosphatidylcholine [model boundary] = Phosphatidylcholine [extracellular]
- BiGG: Phosphatidylcholine [extracellular] = Phosphatidylcholine [cytosol]
- BiGG: Phosphatidylcholine [endoplasmic reticulum] = Phosphatidylcholine [cytosol]
- BiGG: Phosphatidylcholine [Golgi] = Phosphatidylcholine [cytosol]

Names: Phosphatidylcholine (cho) exchange; Phosphatidylcholine scramblase

Source identifiers: BiGG EX_pchol_cho_e, BiGG PCHOLHSTDe, BiGG PCHOL_CHOter, BiGG PCHOL_CHOtg
MetaNetX MNXR102406
